Ortholog: vexin
KEGG ortholog K23716
Symbol: VXN

[Genes in model organisms]
Homo sapiens (human): VXN
Rattus norvegicus (rat): Vxn
